Enzyme: sirohydrochlorin ferrochelatase
EC 4.99.1.4
Class: Lyases > Other lyases > Sole sub-subclass for lyases that do not belong in the other subclasses
Systematic name: siroheme ferro-lyase (sirohydrochlorin-forming)
Also called: CysG; Met8P; SirB; sirohydrochlorin ferro-lyase (incorrect)

## Reaction
- siroheme + 2 H+ = sirohydrochlorin + Fe2+

## Reactions in KEGG
- Siroheme + 2 H+ <=> Fe2+ + Sirohydrochlorin (R02864)

## Substrates
- siroheme; H+

## Products
- sirohydrochlorin; Fe2+

## Pathways
- Porphyrin metabolism (map00860)
- Metabolic pathways (map01100)
- Biosynthesis of secondary metabolites (map01110)

## Comment
- This enzyme catalyses the third of three steps leading to the formation of siroheme from uroporphyrinogen III. The first step involves the donation of two S-adenosyl-L-methionine-derived methyl groups to carbons 2 and 7 of uroporphyrinogen III to form precorrin-2 (EC 2.1.1.107, uroporphyrin-III C-methyltransferase) and the second step involves an NAD+-dependent dehydrogenation to form sirohydrochlorin from precorrin-2 (EC 1.3.1.76, precorrin-2 dehydrogenase). In Saccharomyces cerevisiae, the last two steps are carried out by a single bifunctional enzyme, Met8p. In some bacteria, steps 1-3 are catalysed by a single multifunctional protein called CysG, whereas in Bacillus megaterium, three separate enzymes carry out each of the steps, with SirB being responsible for the above reaction.

## Orthologs
- precorrin-2 dehydrogenase / sirohydrochlorin ferrochelatase (MET8, K02304): budding yeast MET8
- sirohydrochlorin ferrochelatase (sirB, K03794): Arabidopsis SIRB
- uroporphyrin-III C-methyltransferase / precorrin-2 dehydrogenase / sirohydrochlorin ferrochelatase (cysG, K02302): E. coli cysG

## History
- EC 4.99.1.4 created 2004

## References
- Schubert HL et al. The structure of Saccharomyces cerevisiae Met8p, a bifunctional dehydrogenase and ferrochelatase. EMBO J 21:2068-75 (2002) PMID:11980703
- Warren MJ et al. The biosynthesis of adenosylcobalamin (vitamin B12). Nat Prod Rep 19:390-412 (2002) PMID:12195810
